enabled by lmo4a Drer
Organism: Danio rerio
Type: Gene Ontology causal activity model

Activities:
1. activity of lmo4la [mutant phenotype: PMID 37510276]
   is causally upstream of or within semicircular canal morphogenesis [mutant phenotype: PMID 37510276]
2. activity of lmo4la [mutant phenotype: PMID 37510276]
   is causally upstream of or within inner ear development [mutant phenotype: PMID 37510276]

Gene products: lmo4la